NIPSNAP3A (nipsnap homolog 3A (C. elegans))
Signalling relations curated in SPIKE. Organism: Homo sapiens.

Interacts with: HAP1 (IP) [PMID 16169070, 16713569]; GOLM1 (IP) [PMID 16169070]; ELP1 (IP) [PMID 16169070]; EPHX2 (IP) [PMID 16169070]; IMMT (IP) [PMID 16169070, 16713569]; PIK3R4 (Y2H) [PMID 16169070]; SETDB1 (IP) [PMID 16169070]